MNXR206798: reaction in the MetaNetX namespace

Reaction: rosuvastatin-5S-lactone [side 1] = rosuvastatin-5S-lactone [side 2]
Mass and charge balanced. Transport between compartments.
Compounds:
- rosuvastatin-5S-lactone (MNXM1583047; vmhM:rsvlac), C44H52CaF2N6O10S2, charge 2, SMILES CC(C)C1=C(C=CC2CC(O)CC(=O)O2)C(C2=CC=C(F)C=C2)=NC(N(C)S(C)(=O)=O)=N1.CC(C)C1=C(C=CC2CC(O)CC(=O)O2)C(C2=CC=C(F)C=C2)=NC(N(C)S(C)(=O)=O)=N1.[Ca+2]

The same reaction in each source database:
- VMH RSVLACitr: rosuvastatin-5S-lactone [cytosol] => rosuvastatin-5S-lactone [endoplasmic reticulum]
